mipa (ZFIN:ZDB-GENE-040801-41)
GO-CAM causal activity model. Organism: Danio rerio.

Annotated activities:
- mipa acts causally upstream of or within lens development in camera-type eye [PMID 20671274]
- mipa acts causally upstream of or within water transport [PMID 20671274]
- mipa acts causally upstream of or within lens fiber cell morphogenesis [PMID 30025131]
- mipa has water channel activity [PMID 20671274]
- mipa has water transmembrane transporter activity [PMID 20149227]